Possible Homo sapiens genes, matched automatically to the figure's text: PIK3CD, SCGB2A2, PIK3R5, PIK3R6, PIK3CA, PIK3R3, PIK3CB, TLR4, PIK3R4, PIK3CG

Caption: Putative mechanism of dexmedetomidine (Dex) renoprotection. Dexmedetomidine stimulates the α2 adrenoceptor (α2) to induce phosphoinositol-3-kinase (PI3K) phosphorylation of Akt (pAKT) and activation of the downstream cell survival signaling to block ischemia induced injury. Ischemia is denoted by the "flash" symbol. Improved cellular survival leads to reduced release of the damage-associated molecular pattern High-mobility group protein B1 (HMGB1). Reduced HMGB1 decreases the inflammatory drive that both increases Toll-like receptor 4 (TLR4) expression and activates the detrimental effect of TLR4 signaling in renal ischemia. Co-receptors for HMGB1 include TLRs and Interleukin-1 (IL-1) receptor; when HMGB1 binds to the ligand (for example, lipopolysaccharide or IL-1) this augments subsequent proinflammatory signaling. Therefore, dexmedetomidine acts proximally in the pathway (at the cytoprotective level) to prevent the elaboration of renal ischemic injury. 'Lightening bolt' denotes ischemia. 'Square' denotes HMGB1 co-receptor.
Paper: Dexmedetomidine provides renoprotection against ischemia-reperfusion injury in mice. Jianteng Gu, et al. Crit Care. 2011;15(3):R153-R153. PMC3219027, F8
Pathway figure: Putative mechanism of dexmedetomidine (Dex) renoprotection
